# Fermt2, fermitin family member 2 (Rattus norvegicus)

Lipid-related gene in the LIPID MAPS Proteome Database (LMP013047). Gene ID 289992. UniProt Q5XI19.

Synonyms: Plekhc1;
Alternate names: fermitin family homolog 2; pleckstrin homology domain containing, family C (with FERM domain) member 1;
Map Location: 15p14
Similarity: Contains 1 PH domain
Reactome pathways: Cell-Cell communication; Cell-extracellular matrix interactions; Cell junction organization
GO function: phosphatidylinositol-3,4,5-trisphosphate binding (IEA)
GO process: focal adhesion assembly (IEA); integrin activation (IEA); integrin-mediated signaling pathway (IEA); protein localization to membrane (IEA); substrate adhesion-dependent cell spreading (IEA); transforming growth factor beta receptor signaling pathway (IEA); Wnt signaling pathway (IEA)
GO component: cytoplasm (IEA); extrinsic component of cytoplasmic side of plasma membrane (IEA); filamentous actin (IEA); focal adhesion (IEA); nucleus (IEA); stress fiber (IEA)
Domains: Band 4.1 domain; FERM central domain; FERM, N-terminal; FERM/acyl-CoA-binding protein, 3-helical bundle; Pleckstrin homology domain; Pleckstrin homology-like domain